Gallic acid Metabolism in Pseudomonas putida KT2440
Subsystem of iJN746, a genome-scale metabolic model of Pseudomonas putida KT2440. It holds 4 reactions and 1 gene.

1. Gallic acid dioxygenase (GADOX)
   Gallic acid + O2 → 2 H+ + 4-oxalomesaconate (keto form)  (cytosol)
   Genes: PP_2518

2. 4 oxalmesaconate isomerase (OMAIS), EC 5.3.3.10
   4-oxalomesaconate (keto form) ⇌ 4-Carboxy-2-hydroxyhexa-2,4-dienedioate  (cytosol)

3. 4 oxalmesaconate hydratase (OMAHY), EC 4.2.1.80
   H2O + 4-Carboxy-2-hydroxyhexa-2,4-dienedioate → 4-oxalcitromalate  (cytosol)

4. 4 oxalcitromalate aldolase (OCAALD), EC 4.1.3.17
   4-oxalcitromalate → Oxaloacetate + Pyruvate  (cytosol)